Pathway figure: The Mirtron Pathway Generates microRNA-Class Regulatory RNAs in Drosophila
Paper: The Mirtron Pathway Generates microRNA-Class Regulatory RNAs in Drosophila. Katsutomo Okamura, et al. Cell. ;130(1):89-100. PMC2729315, F7
Text mining of the figure suggests these Drosophila melanogaster genes: drosha, loqs, ago

Caption: The canonical miRNA pathway initiates with the recognition and cleavage of pri-miRNA transcripts by the Pasha/Drosha complex to yield pre-miRNA hairpins. Our data support the existence of an alternate pathway in which short introns with hairpin potential are spliced and debranched to yield mirtron hairpins. Both pre-miRNA and mirtron hairpins are exported from the nucleus by Exportin-5 and cleaved by Dicer-1/loqs to generate ∼22 nt RNA duplexes. One strand, the active miRNA, is transferred to an Ago complex and guides it to repress fully complementary or seed-matched target transcripts.
